Wbp4 (MGI:MGI:109568)
Organism: Mus musculus
Type: Gene Ontology causal activity model

Annotated activities:
- Wbp4 has protein binding; input Snrpb [PMID 9724750]
Other statements:
- Wbp4 (part of spliceosomal complex) [PMID 9724750]